Reaction catalysed:
- N(1)-methylguanosine(37) in tRNA(Phe) + pyruvate + S-adenosyl-L-methionine = 4-demethylwyosine(37) in tRNA(Phe) + 5'-deoxyadenosine + L-methionine + CO2 + H2O
Rhea reactions: N(1)-methylguanosine(37) in tRNA(Phe) + pyruvate + S-adenosyl-L-methionine = 4-demethylwyosine(37) in tRNA(Phe) + 5'-deoxyadenosine + L-methionine + CO2 + H2O (RHEA:36347)
Cofactors recorded on its proteins: [4Fe-4S] cluster (13), [2Fe-2S] cluster (1)
Pathways recorded on its proteins:
- tRNA modification; wybutosine-tRNA(Phe) biosynthesis (10)

Swiss-Prot proteins (13 in 12 organisms):
- Arabidopsis thaliana (Mouse-ear cress): TYW1 (Q8RXN5)
- Danio rerio (Zebrafish) (Brachydanio rerio): tyw1 (Q08C92)
- Homo sapiens (Human): TYW1B (Q6NUM6), TYW1 (Q9NV66)
- Methanocaldococcus jannaschii (strain ATCC 43067 / DSM 2661 / JAL-1 / JCM 10045 / NBRC 100440) (Methanococcus jannaschii): taw1 (Q57705)
- Mus musculus (Mouse): Tyw1 (Q8BJM7)
- Oryza sativa subsp. japonica (Rice): TYW1 (Q8H8N3)
- Pongo abelii (Sumatran orangutan) (Pongo pygmaeus abelii): TYW1 (Q5REF9)
- Pyrococcus abyssi (strain GE5 / Orsay): taw1 (Q9V1F9)
- Pyrococcus horikoshii (strain ATCC 700860 / DSM 12428 / JCM 9974 / NBRC 100139 / OT-3): taw1 (O59412)
- Saccharomyces cerevisiae (strain ATCC 204508 / S288c) (Baker's yeast): TYW1 (Q08960)
- Schizosaccharomyces pombe (strain 972 / ATCC 24843) (Fission yeast): tyw1 (O59761)
- Xenopus laevis (African clawed frog): tyw1 (Q2KHP8)

This is EC 4.1.3.44, tRNA 4-demethylwyosine synthase (AdoMet-dependent).
Class: Lyases (EC 4.-.-.-) > Carbon-carbon lyases (EC 4.1.-.-) > Oxo-acid-lyases (EC 4.1.3.-)
Comments:
- This enzyme, which is a member of the superfamily of S-adenosyl-L-methionine-dependent radical (radical AdoMet) enzymes, binds two [4Fe-4S] clusters.
- Carbons C2 and C3 from pyruvate are incorporated into 4-demethylwyosine.
- The enzyme is found in eukaryotes where it is part of the pathway for wybutosine synthesis, and in archaea, where it is involved in the biosynthesis of archaeal wye bases, such as wyosine, isowyosine, and methylwyosine.
